Candidate Homo sapiens genes, from OCR of the figure and alias matching: TFAM, MFN2, BNIP3

Caption: Quality control mechanism of mitochondria in IR injury. In normal mitochondrial biogenesis, mtDNA synthesis is mainly regulated by PGC-1, and PGC-1 interacts with nuclear receptors (including NRF-1 and NRF-2) to participate in the expression of various nuclear coding genes and Tfam, and transcription factors Tfam and NRFs are jointly responsible for regulating mtDNA replication and transcription. Nuclear DNA synthesizes precursor proteins in the cytoplasm and is transported in an unfolded form into the mitochondria, where precursor proteins fold into functional proteins with molecular chaperones. A small portion of lipids are synthesized in mitochondria, and the rest are transported into mitochondria after synthesis in the endoplasmic reticulum to form the inner and outer membrane structure. Mitochondrial fission is a signal of injury. After activation by phosphorylation, Drp1 translocates from the cytoplasm to the mitochondrial membrane and binds to Drp1 receptors (Mff, Fis1, and Mid49/51), which are the sites of enclosing mitochondria to be separated and mediate the mitochondrial division into fragments. Excessive mitochondrial fragmentation during IR eventually leads to cell death. Mitochondrial fusion inhibits mitochondrial fragmentation, reticular structure destruction, and mitochondrial cristae remodeling. Mfn1 and Mfn2 mediate OMM fusion, and Opa1 mediates IMM fusion. Mitochondrial fusion decreased significantly during IR injury. The function of mitophagy in myocardial IR remains unclear. Three main pathways are found to mediate mitophagy: PINK1/Parkin pathway may induce excessive mitophagy in myocardial IR, thereby promoting cell death; BNIP3/NIX is a protein located in OMM, which directly binds to LC3 on autophagosomes and mediates mitophagy. But its function in myocardial IR remains controversial; FUNDC1 is also an LC3 receptor located in mitochondria, and its LIR binds to LC3 to mediate mitophagy, which mainly plays a protective role in myocardial IR injury.
Paper: The Role of Mitochondrial Quality Control in Cardiac Ischemia/Reperfusion Injury. Jia Huang, et al. Oxid Med Cell Longev. 2021;2021:5543452. PMC8211512, F2
Pathway figure: Mitochondrial Quality Control in Cardiac Ischemia/Reperfusion Injury
